Organism: Homo sapiens

Regulation collected from pathway and interaction resources:
- MYC (Myc proto-oncogene protein) activates [this gene product] [SPIKE; PMID 17093053]
- Signalling regulators without a cited paper, each activates [this gene product]: ATF4 [Wang]
- ATF4 (Cyclic AMP-dependent transcription factor ATF-4) induces transcription of [this gene product] [ARACNe-GTEx, DoRothEA-A, ExTRI, GEREDB, GOA, HTRI, HTRIdb, NTNU.Curated, Pavlidis2021, ReMap, RegNetwork, SIGNOR, TRED, TRRUST, DoRothEA confidence A; PMID 11960987, 15385533, 16164412, 17276738, 18840095, 18940792, 23403946]
- ATF3 (Cyclic AMP-dependent transcription factor ATF-3) induces transcription of [this gene product] [DoRothEA-A, ExTRI, HTRI, HTRIdb, NTNU.Curated, RegNetwork, SIGNOR, TRED, TRRUST, DoRothEA confidence A; PMID 12881527, 15385533, 18840095]
- DDIT3 (DNA damage-inducible transcript 3 protein) represses transcription of [this gene product] [DoRothEA-A, ExTRI, GEREDB, GOA, HTRI, HTRIdb, NTNU.Curated, Pavlidis2021, SIGNOR, TRRUST, DoRothEA confidence A; PMID 16164412, 18940792, 22955275]
- DDIT3 (DDIT3 upstream open reading frame protein) represses transcription of [this gene product] [DoRothEA-A, ExTRI, GEREDB, GOA, HTRI, HTRIdb, NTNU.Curated, Pavlidis2021, SIGNOR, TRRUST, DoRothEA confidence A; PMID 16164412, 18940792, 22955275]
- CEBPB (CCAAT/enhancer-binding protein beta) represses transcription of [this gene product] [DoRothEA-A, ExTRI, HTRI, HTRIdb, NTNU.Curated, TRRUST, DoRothEA confidence A; PMID 15385533, 18840095]
- SP1 (Transcription factor Sp1) induces transcription of [this gene product] [ExTRI, NTNU.Curated, SIGNOR; PMID 11867623, 19054556]
- ATF5 (Cyclic AMP-dependent transcription factor ATF-5) induces transcription of [this gene product] [ExTRI, GEREDB, NTNU.Curated; PMID 16164412]
- CEBPG (CCAAT/enhancer-binding protein gamma) induces transcription of [this gene product] [ExTRI, NTNU.Curated; PMID 23382816]
- CTNNB1 (Catenin beta-1) induces transcription of [this gene product] [TFactS; PMID 16132617]
- SP3 (Transcription factor Sp3) induces transcription of [this gene product] [ExTRI, GEREDB, SIGNOR; PMID 11867623]
- WWTR1 (WW domain-containing transcription regulator protein 1) represses transcription of [this gene product] [SIGNOR, TRRUST; PMID 22470139]
- YY1 (Transcriptional repressor protein YY1) induces transcription of [this gene product] [ExTRI, NTNU.Curated; PMID 23382816]
- Binding partners, no direction known: STRN4 [HPRD, SPIKE; PMID 16169070]; TRIM69 [HuRI, InnateDB, IntAct; PMID 25416956, 31515488]

Intercellular roles and location: intracellular
SIGNOR pathways: Aspartate and asparagine metabolism

Target: ASNS
Identifier: P08243
Protein name: Asparagine synthetase [glutamine-hydrolyzing]